# Okenone
KEGG compound C16280

[Properties]
- Formula: C41H54O2
- Exact mass: 578.4124
- Mol weight: 578.8663

[Reactions]
- Thiothece-474 + 2 Acceptor <=> Okenone + 2 Reduced acceptor (R07849, EC 1.3.99.40)

[Pathways]
- Carotenoid biosynthesis (map00906)
- Metabolic pathways (map01100)
- Biosynthesis of secondary metabolites (map01110)

[Classification]
- Lipids > PR  Prenol lipids > PR01 Isoprenoids > PR0107 C40 isoprenoids (tetraterpenes)
- Secondary metabolites in pathway maps [br08011.html] > Biosynthetic pathways and modules of secondary metabolites

[Cross-references]
- PubChem: 47205588
- ChEBI: 80417
- LIPIDMAPS: LMPR01070622
- KNApSAcK: C00022998
- PDB-CCD: QSE[PDBj]
- NIKKAJI: J69.999C
